15(S)-15-methylprostaglandin E1
Rattus norvegicus, Comparative Toxicogenomics Database, MeSH C025170

Effects on cell and tissue processes:
- 15(S)-15-methylprostaglandin E1 inhibits the reaction [N-Formylmethionine Leucyl-Phenylalanine results in increased regulation of membrane potential], in Neutrophils (PMID 6331525)
